Pathway: Glycan metabolism
Organism: Brassica napus (Rape)

Class: Glycan metabolism

Member: O-fucosyltransferase 20, gene OFUT20, UniProt A0A0B5GR44, EC 2.4.1.-
  Location: Golgi apparatus membrane; Single-pass type II membrane protein
  Function: May play a role in the biosynthesis of matrix polysaccharides and contribute to the biomechanics and development of the plant cell wall.
  Evidence for the pathway: curator inference
